Landogrozumab (USAN/INN)
KEGG drug D11235

Properties
  Formula: C6338H9790N1694O1988S42
  Exact mass: 142784.5317
  Mol weight: 142872.51
  Type: Peptide Monoclonal antibody
  Sequence: (Heavy chain) EVQLVESGGG LVQPGGSLRL SCAASGLTFS RYPMSWVRQA PGKGLVWVSA ITSSGGSTYY SDTVKGRFTI SRDNAKNTLY LQMNSLRAED TAVYYCARLP DYWGQGTLVT VSSASTKGPS VFPLAPCSRS TSESTAALGC LVKDYFPEPV TVSWNSGALT SGVHTFPAVL QSSGLYSLSS VVTVPSSSLG TKTYTCNVDH KPSNTKVDKR VESKYGPPCP PCPAPEFLGG PSVFLFPPKP KDTLMISRTP EVTCVVVDVS QEDPEVQFNW YVDGVEVHNA KTKPREEQFN STYRVVSVLT VLHQDWLNGK EYKCKVSNKG LPSSIEKTIS KAKGQPREPQ VYTLPPSQEE MTKNQVSLTC LVKGFYPSDI AVEWESNGQP ENNYKTTPPV LDSDGSFFLY SRLTVDKSRW QEGNVFSCSV MHEALHNHYT QKSLSLSLG (Light chain) EIVLTQSPGT LSLSPGERAT LSCRASSSVS SSYLHWYQQK PGQAPRLLIY STSNLVAGIP DRFSGSGSGT DFTLTISRLE PEDFAVYYCQ HHSGYHFTFG GGTKVEIKRT VAAPSVFIFP PSDEQLKSGT ASVVCLLNNF YPREAKVQWK VDNALQSGNS QESVTEQDSK DSTYSLSSTL TLSKADYEKH KVYACEVTHQ GLSSPVTKSF NRGEC (Disulfide bridge: H22-H96, H127-L215, H140-H196, H219-H'219, H222-H'222, H254-H314, H360-H418, H'22-H'96, H'127-L'215, H'140-H'196, H'254-H'314, H'360-H'418, L23-L89, L135-L195, L'23-L'89, L'135-L'195)

Efficacy
  Myostatin inhibitor

Targets
  MSTN

Pathways of the targets
  Cytokine-cytokine receptor interaction (hsa04060)

Classification
  Target-based classification of drugs > Cytokines and receptors > Cytokines > Transforming growth factors (RSTK-binding) > MSTN

Comment
  Treatment of muscle wasting disorders

Cross-references
  CAS: 1391726-30-9
  PubChem: 384585213
